Type: synthetic organic

Targets:
galectin-1 (inhibitor, inhibition; pIC50 6.1; human; PMID 38804039)
galectin-1 (inhibitor, inhibition, selective; pKd 7.2; human; PMID 38804039)

Ligand: GB1908